3,3'-iminodipropionitrile
Mus musculus, Comparative Toxicogenomics Database, MeSH C008110

3,3'-iminodipropionitrile results in increased methylation of gene:
- Abcg3, Amy2a5, Ankdd1b, Ascl1, Bccip, Caln1, Chrm3, Edc4, Fbf1, Gcc1, Gdf6, Hspb7, Insl6, Irak3, Kiss1, Mrpl38, Or51l4, Peg3, Prpf18, Stard3, Vmn1r47, Zfp74 (PMID 30726815)

3,3'-iminodipropionitrile results in decreased expression of mRNA:
- Edc4, Kiss1, Mrpl38, Stard3 (PMID 30726815)
- Ctbp2, Tnc (PMID 30377733)

3,3'-iminodipropionitrile results in decreased expression of protein:
- Cntnap1, Tnc (PMID 30377733)

Effects on cell and tissue processes:
- 3,3'-iminodipropionitrile affects locomotory behavior (PMID 28013217)
